# TRIM3 protein (gene TRIM3, UniProt A7MB36, BMDBP02314)

Organism: Bos taurus
Type: enzyme
General function: Involved in protein binding

## Associated metabolites
Zinc